MXRA5: innate immunity interactions
Curated in InnateDB. Organism: Homo sapiens.

- LYL1 interacts with MXRA5 (physical association; MXRA5 dna). chromatin immunoprecipitation array, lymphocyte, chronic myeloid leukemia cell line, PMID 18160048